EC 3.4.13.19: membrane dipeptidase

Other names: dehydropeptidase I; DPH I; microsomal dipeptidase; renal dipeptidase
Class: Hydrolases (EC 3.-.-.-) > Acting on peptide bonds (peptidases) (EC 3.4.-.-) > Dipeptidases (EC 3.4.13.-)
Reaction catalysed:
- an L-aminoacyl-L-amino acid + H2O = 2 an L-alpha-amino acid
Rhea reactions: an L-aminoacyl-L-amino acid + H2O = 2 an L-alpha-amino acid (RHEA:48940)
Comments:
- Membrane bound, with broad specificity.
- Abundant in the kidney cortex.
- Inhibited by bestatin and cilastatin.
- Belongs to peptidase family M19.
- Formerly EC 3.4.3.1, EC 3.4.3.2, EC 3.4.3.6, EC 3.4.13.1, EC 3.4.13.2, EC 3.4.13.8, EC 3.4.13.11 and EC 3.4.13.15.
Cofactors recorded on its proteins: Zn(2+) (30)
Pathways recorded on its proteins:
- Mycotoxin biosynthesis (5)
- Secondary metabolite biosynthesis (1)

Swiss-Prot proteins (46 in 34 organisms):
- Arthroderma otae (strain ATCC MYA-4605 / CBS 113480) (Microsporum canis): MCYG_02918 (C5FK77)
- Aspergillus fumigatus (strain ATCC MYA-4609 / CBS 101355 / FGSC A1100 / Af293) (Neosartorya fumigata): gliJ (Q4WMJ8)
- Aspergillus oryzae (strain ATCC 42149 / RIB 40) (Yellow koji mold): aclJ (Q2UPB0)
- Aspergillus terreus (strain NIH 2624 / FGSC A1156): ataJ (Q0CS61)
- Bifidobacterium longum (strain NCC 2705): pepD (Q8G6Z9)
- Bos taurus (Bovine): DPEP1 (Q3SZM7)
- Claviceps purpurea (strain 20.1) (Ergot fungus) (Sphacelia segetum): tcpJ (M1VV65)
- Clonostachys rogersoniana: verJ (A0A1U9YI27)
- Coccidioides posadasii (strain C735) (Valley fever fungus): CPC735_015490 (C5PCZ0), CPC735_014430 (C5PCN6)
- Coccidioides posadasii (strain RMSCC 757 / Silveira) (Valley fever fungus): CPSG_03667 (E9D269), CPSG_01350 (E9CV02)
- Fusarium vanettenii (strain ATCC MYA-4622 / CBS 123669 / FGSC 9596 / NRRL 45880 / 77-13-4) (Fusarium solani subsp. pisi): NECHADRAFT_87110 (C7ZIE1)
- Homo sapiens (Human): DPEP1 (P16444), DPEP2 (Q9H4A9)
- Lactobacillus helveticus (Lactobacillus suntoryeus): pepDA (Q48558)
- Lactococcus lactis subsp. lactis (strain IL1403) (Streptococcus lactis): pepDA (Q9CIV4), pepDB (Q9CFC3)
- Latilactobacillus sakei (Lactobacillus sakei): Q48841
- Leptosphaeria maculans (Blackleg fungus) (Phoma lingam): sirJ (Q6Q886)
- Mus musculus (Mouse): Dpep1 (P31428), Dpep2 (Q8C255)
- Nannizzia gypsea (strain ATCC MYA-4604 / CBS 118893) (Arthroderma gypseum): MGYG_00085 (E5R2Q7)
- Oryctolagus cuniculus (Rabbit): DPEP1 (P31429)
- Ovis aries (Sheep): DPEP1 (P43477)
- Penicillium shearii (Eupenicillium shearii): kpbK (P9WED2)
- Rattus norvegicus (Rat): Dpep1 (P31430), Dpep2 (Q5M872)
- Salmonella dublin: pipD (O85304)
- Schizosaccharomyces pombe (strain 972 / ATCC 24843) (Fission yeast): SPAC3A11.10c (O14124), SPCC965.12 (O59832)
- Streptococcus pyogenes serotype M1: pepDA (Q9A0M0), pepDB (Q99XS1)
- Streptococcus pyogenes serotype M18 (strain MGAS8232): pepDA (Q8P1N3), pepDB (Q8NZ57)
- Streptococcus pyogenes serotype M3 (strain ATCC BAA-595 / MGAS315): pepDA (P0DD24), pepDB (P0DD26)
- Streptococcus pyogenes serotype M3 (strain SSI-1): pepDA (P0DD25), pepDB (P0DD27)
- Streptococcus pyogenes serotype M6 (strain ATCC BAA-946 / MGAS10394): pepDA (Q5XD16), pepDB (Q5X9M0)
- Sus scrofa (Pig): DPEP1 (P22412)
- Talaromyces stipitatus (strain ATCC 10500 / CBS 375.48 / QM 6759 / NRRL 1006) (Penicillium stipitatum): TSTA_079200 (B8LWT1)
- Trichophyton mentagrophytes (strain ATCC MYA-4681 / CBS 112371) (Arthroderma benhamiae): ARB_02715 (D4B2N2)
- Trichophyton verrucosum (strain HKI 0517): TRV_05564 (D4DEJ7)
- Uncinocarpus reesii (strain UAMH 1704) (Gymnoascus siglerae): UREG_03382 (C4JQN7)
